Ortholog: beige protein homolog 1
KEGG ortholog K24781
Symbol: BPH1

Functional classification
- KEGG Orthology (KO) > Brite Hierarchies > Protein families: genetic information processing > Membrane trafficking
- Membrane trafficking > Endosome - Lysosome transport > Others > Others

Genes in model organisms
- Saccharomyces cerevisiae (budding yeast): BPH1
- Schizosaccharomyces pombe (fission yeast): lvs1

References
- Shiflett SL et al. Bph1p, the Saccharomyces cerevisiae homologue of CHS1/beige, functions in cell wall formation and protein sorting. Traffic 5:700-10 (2004) doi:10.1111/j.1600-0854.2004.00213.x
